Regulation of cytoplasmic and nuclear SMAD2/3 signaling

Organism: Homo sapiens
Source: NCI-Nature Pathway Interaction Database smad2_3pathway

Steps (the source gives no order; links and order are inferred where one step's product is used by another):

1.
Inputs: SMAD2 {active, O-phospho-L-threonine at 8, O-phospho-L-threonine at 220, O-phospho-L-serine at 245, O-phospho-L-serine at 250, O-phospho-L-serine at 255, O-phospho-L-serine at 465, O-phospho-L-serine at 467}
Outputs: SMAD2 {active, O-phospho-L-serine at 465, O-phospho-L-serine at 467}
Takes place in: cytoplasm
Catalyst: SCP1-3
Where:
  SCP1-3 = any of SCP1 (CTDSP1), SCP3 (CTDSPL), SCP2 (CTDSP2)
References, PMID: 17035229
Leads to: step 2, step 10, step 3, step 6

2.
Inputs: SMAD2 {active, O-phospho-L-serine at 465, O-phospho-L-serine at 467}
Outputs: SMAD2 {active, O-phospho-L-threonine at 8, O-phospho-L-threonine at 220, O-phospho-L-serine at 245, O-phospho-L-serine at 250, O-phospho-L-serine at 255, O-phospho-L-serine at 465, O-phospho-L-serine at 467}
Takes place in: cytoplasm
Catalyst: Erk1-2-active (MAPK3) {active}
Inhibited by: CaM
Where:
  Erk1-2-active (MAPK3) {active} = any of Erk1 (MAPK3) {active, O-phospho-L-threonine at 201, O4'-phospho-L-tyrosine at 203}, Erk2 (MAPK1) {active, O-phospho-L-threonine at 182, O4'-phospho-L-tyrosine at 184}
References, PMID: 12193595, 9620846
Leads to: step 1

3.
Inputs: SMAD2 {active, O-phospho-L-serine at 465, O-phospho-L-serine at 467}
Outputs: SMAD2 {active, phosphorylated residue, O-phospho-L-serine at 465, O-phospho-L-serine at 467}
Takes place in: cytoplasm
Catalyst: MEKK1 (MAP3K1) {active, O-phospho-L-threonine at 1402, O-phospho-L-threonine at 1414}
References, PMID: 10085121
Leads to: step 4

4. Complex assembly
Inputs: SMAD2 {active, phosphorylated residue, O-phospho-L-serine at 465, O-phospho-L-serine at 467} + SMAD4
Outputs: SMAD2/SMAD4 {active, form 1}
Takes place in: cytoplasm
Where:
  SMAD2/SMAD4 {active, form 1} = complex of SMAD4, SMAD2 {phosphorylated residue, O-phospho-L-serine at 465, O-phospho-L-serine at 467}
References, PMID: 10085121
Leads to: step 5

5. Transport
Inputs: SMAD2/SMAD4 {active, form 1} [cytoplasm]
Outputs: SMAD2/SMAD4 {active, form 1} [nucleus]
References, PMID: 10085121

6. Complex assembly
Inputs: TRAP-1/SMAD4 + 2 SMAD2 {active, O-phospho-L-serine at 465, O-phospho-L-serine at 467} [cytoplasm]
Outputs: SMAD2/SMAD2/SMAD4 {active, form 2} [cytoplasm] + TRAP-1
Where:
  TRAP-1/SMAD4 = complex of SMAD4, TRAP-1
  SMAD2/SMAD2/SMAD4 {active, form 2} = complex of SMAD4, 2 SMAD2 {O-phospho-L-serine at 465, O-phospho-L-serine at 467}
References, PMID: 9214508, 9346908, 8893010, 11278302
Leads to: step 7, step 8

7. Transport
Inputs: SMAD2/SMAD2/SMAD4 {active, form 2} [cytoplasm]
Outputs: SMAD2/SMAD2/SMAD4 {active, form 2} [nucleus]
Catalyst: NUP153 | importin alpha (KPNA2) | NUP214
References, PMID: 12592392, 12191473
Leads to: step 9

8. Transport
Inputs: SMAD2/SMAD2/SMAD4 {active, form 2} [cytoplasm]
Outputs: SMAD2/SMAD2/SMAD4 {active, form 2} [nucleus]
Catalyst: NUP214 | importin alpha (KPNA2)
References, PMID: 12592392, 12191473
Leads to: step 9

9. Complex assembly
Inputs: SMAD2/SMAD2/SMAD4 {active, form 2}
Takes place in: nucleus

10.
Inputs: SMAD2 {active, O-phospho-L-serine at 465, O-phospho-L-serine at 467}
Outputs: SMAD2 {inactive}
Takes place in: cytoplasm
Catalyst: PPM1A
References, PMID: 16751101

11.
Inputs: Smad3 {active, O-phospho-L-threonine at 179, O-phospho-L-serine at 204, O-phospho-L-serine at 208, O-phospho-L-serine at 213, O-phospho-L-serine at 423, O-phospho-L-serine at 425}
Outputs: Smad3 {active, O-phospho-L-serine at 423, O-phospho-L-serine at 425}
Takes place in: cytoplasm
Catalyst: SCP1-3
References, PMID: 17035229
Leads to: step 13, step 17, step 12

12.
Inputs: Smad3 {active, O-phospho-L-serine at 423, O-phospho-L-serine at 425}
Outputs: Smad3 {active, O-phospho-L-threonine at 179, O-phospho-L-serine at 204, O-phospho-L-serine at 208, O-phospho-L-serine at 213, O-phospho-L-serine at 423, O-phospho-L-serine at 425}
Takes place in: cytoplasm
Catalyst: Erk1-2-active (MAPK3) {active}
References, PMID: 10197981
Leads to: step 11

13. Complex assembly
Inputs: Smad3 {active, O-phospho-L-serine at 423, O-phospho-L-serine at 425} + SMAD4
Outputs: SMAD3/SMAD4 {active}
Takes place in: cytoplasm
Where:
  SMAD3/SMAD4 {active} = complex of Smad3 {O-phospho-L-serine at 423, O-phospho-L-serine at 425}, SMAD4
References, PMID: 12374795
Leads to: step 14, step 15

14. Transport
Inputs: SMAD3/SMAD4 {active} [cytoplasm]
Outputs: SMAD3/SMAD4 {active} [nucleus]
Catalyst: NUP153 | NUP214 | importin alpha (KPNA2)
References, PMID: 12917407, 12592392
Leads to: step 16

15. Transport
Inputs: SMAD3/SMAD4 {active} [cytoplasm]
Outputs: SMAD3/SMAD4 {active} [nucleus]
Catalyst: importin beta (KPNB1) | importin alpha (KPNA2)
References, PMID: 11294908, 12592392
Leads to: step 16

16. Complex assembly
Inputs: SMAD3/SMAD4 {active}
Takes place in: nucleus

17.
Inputs: Smad3 {active, O-phospho-L-serine at 423, O-phospho-L-serine at 425}
Outputs: Smad3 {inactive}
Takes place in: cytoplasm
Catalyst: PPM1A
References, PMID: 16751101

18. Complex assembly
Inputs: Ubc9 (UBE2I) + PIASy (PIAS4) + SMAD4 [cytoplasm]
Outputs: SMAD4/Ubc9/PIASy
Where:
  SMAD4/Ubc9/PIASy = complex of PIASy (PIAS4), Ubc9 (UBE2I), SMAD4 {sumoylated lysine at 113, sumoylated lysine at 159}
References, PMID: 12740389, 12621041, 14750902

Participating genes (18): CTDSP1, CTDSP2, CTDSPL, KPNA2, KPNB1, MAP3K1, MAPK1, MAPK3, NUP153, NUP214, O60466, P62158, PIAS4, PPM1A, SMAD2, SMAD3, SMAD4, UBE2I